Porphyrin metabolism

Organism: Neospora caninum Liverpool
Source: Library of Apicomplexan Metabolic Pathways (LAMP)

Porphyrins are organic aromatic compounds composed of four pyrrole rings interconnected to each other and to the Fe2+ ion. Porphyrins are essential cofactors of many proteins including cytochrome proteins and haemoglobin and myoglobin in humans. The first step in the production of porphyrin in animals is the mitochondrial formation of delta-aminolevulinate from glycine and succinyl-CoA. In humans, this aminolevulinate is then transported to cytosol where the 4-step conversion into Coproporphyrinogen III occurs. The remaining processing of this intermediate to protoporphyrin IX and then to heme takes place in mitochondrion.
The cytochrome proteins in Plasmodium and Coccidian species such as Toxoplasma and Neospora require de novo synthesis of porphyrin. Although P. falciparum obtains heme from host haemoglobin digestion, it cannot utilise them for biosynthesis of its own porphyrin-containing proteins [1] and converts them to hemozoin [2]. The enzymes of de novo heme biosynthesis in P. falciparum (MPMP Porphyrin metabolism pathway) is distributed in mitochondria, cytosol and apicoplast. The first enzyme aminolevulinate synthase localises to mitochondria, whereas the next four enzymes localise to the apicoplast. The enzyme Coproporphyrinogen III oxidase lacks target signals and the last two enzymes catalysing protoporphyrinogen IX to heme are proposed to target mitochondria [3, 4, 5]. The enzymes of Toxoplasma gondii are also proposed to be distributed in mitochondria, cytosol and apicoplast as in P. falciparum [6].Various enzymes of this pathway in either P. falciparum or T. gondii have been biochemically characterised and their functions are verified.
All enzymes required for the catalysis of heme synthesis from glycine and succinyl-CoA are present in T. gondii and N. caninum. A hypothetical protein was previously annotated as UROS (4.2.1.75) for P. falciparum in PlasmoDB/MPMP. This had no sequence similarity to any other UROS, but InterProScan showed the presence of the HEM4 domain. It has been experimentally shown that P. falciparum porphobilinogen deaminase (PBD, 2.5.1.61) is bifunctional and can also catalyse UROS activity [7]. Therefore, the annotation has been updated in MPMP. The T. gondii and N. caninum genomes have no high confidence orthologs to the hypothetical HEM4 domain containing protein from P. falciparum or to any other UROS enzymes from model organisms. A 751 amino acid putative protein present in N. caninum is predicted to possess the HemD domain found in UROS enzymes. The presence of UROS activity in Toxoplasma and Neospora PBD has yet to be verified experimentally.
There are two different types of Coproporphyrinogen oxidase (CPOase) and protoporphyrinogen oxidase (PPOase) and they catalyse the reactions in an oxygen-dependent and oxygen-independent manner. Toxoplasma and Neospora also have the 1.3.99.22 enzyme (oxygen-independent CPOase, HEMN), an enzyme which catalyses the reaction with S-adenosyl methionine as a co-substrate instead of O2 [8] in addition to oxygen-dependent CPOase (1.3.3.3) present in Plasmodium. The oxygen-independent form of PPOase is not present in these coccidian genomes. The enzymes heme oxygenase and biliverdin reductase, present in P. falciparum are absent in T. gondii and N. caninum suggesting the absence of heme degradation (biliverdin and bilirubin synthesis) in Coccidia.
Examples of other protoheme containing proteins in Neospora caninum genome

Sources and fates of metabolites:
- substrate Glycine, from Glycine, serine and cysteine metabolism
- substrate Succinyl-CoA, from Tricarboxylic acid (TCA) cycle
- product 5'-deoxyadenosine, used in Purine metabolism
- substrate S-adenosylmethionine, from Methionine metabolism
- product L-methionine, used in Methionine metabolism

Enzymes:
- Coproporphyrinogen oxidase; EC Number: 1.3.3.3; Gene id: NCLIV_006040
- Protoporphyrinogen oxidase; EC Number: 1.3.3.4; Gene id: NCLIV_034830
- oxygen-independent coproporphyrinogen-III oxidase; EC Number: 1.3.99.22; Gene id: NCLIV_041110
- Aminolevulinate synthase; EC Number: 2.3.1.37; Gene id: NCLIV_027820
- Porphobilinogen deaminase; EC Number: 2.5.1.61; Gene id: NCLIV_035490
- Uroporphyrinogen decarboxylase; EC Number: 4.1.1.37; Gene id: NCLIV_042300
- Aminolevulinate dehydratase; EC Number: 4.2.1.24; Gene id: NCLIV_008230
- Uroporphyrinogen-III synthase; EC Number: 4.2.1.75; Gene id: NCLIV_023880
- Holocytochrome-c synthase; EC Number: 4.4.1.17; Gene id: NCLIV_000340
- Holocytochrome-c synthase; EC Number: 4.4.1.17; Gene id: NCLIV_057230
- Ferrochelatase; EC Number: 4.99.1.1; Gene id: NCLIV_027860
- Cytochrome c; EC Number: none; Gene id: NCLIV_060860
- Guanylate cyclase; EC Number: 4.6.1.2; Gene id: NCLIV_008660
- Cytochrome b5; EC Number: none; Gene id: NCLIV_007030
- BCS1; EC Number: none; Gene id: NCLIV_018220
- Cytochrome c2; EC Number: none; Gene id: NCLIV_030340
- Cytochrome c1; EC Number: none; Gene id: NCLIV_063330
